carotenoid phi-ring synthase
EC 1.3.99.39
Class: Oxidoreductases > Acting on the CH-CH group of donors > With unknown physiological acceptors
Systematic name: carotenoid beta-ring:acceptor oxidoreductase/methyltranferase (phi-ring-forming)
Also called: crtU (gene name) (ambiguous)

[Reaction]
* carotenoid beta-end group + 2 acceptor = carotenoid phi-end group + 2 reduced acceptor

[Reactions in KEGG]
* beta-Carotene + 4 Acceptor <=> Isorenieratene + 4 Reduced acceptor (R07560)
* gamma-Carotene + 2 Acceptor <=> Chlorobactene + 2 Reduced acceptor (R07541)
* beta-Carotene + 2 Acceptor <=> beta-Isorenieratene + 2 Reduced acceptor (R07857)
* beta-Isorenieratene + 2 Acceptor <=> Isorenieratene + 2 Reduced acceptor (R07858)
* Carotenoid beta-end group + 2 Acceptor <=> Carotenoid phi-end group + 2 Reduced acceptor (R12115)

[Substrates]
* carotenoid beta-end group; acceptor

[Products]
* carotenoid phi-end group; reduced acceptor

[Pathways]
* Carotenoid biosynthesis (map00906)
* Biosynthesis of secondary metabolites (map01110)

[Comment]
* The enzyme, found in green sulfur bacteria, some cyanobacteria and some actinobacteria, introduces additional double bonds to the carotenoid beta-end group, leading to aromatization of the ionone ring. As a result, one of the methyl groups at C-1 is transferred to position C-2. It is involved in the biosynthesis of carotenoids with phi-type aromatic end groups such as chlorobactene, beta-isorenieratene, and isorenieratene.

[Orthologs]
* carotenoid phi-ring synthase / carotenoid chi-ring synthase (crtU, cruE, K09879)

[History]
* EC 1.3.99.39 created 2018

[References]
* Moshier SE and Chapman DJ. Biosynthetic studies on aromatic carotenoids. Biosynthesis of chlorobactene. Biochem J 136:395-404 (1973) PMID:4774401
* Krugel H et al. Functional analysis of genes from Streptomyces griseus involved in the synthesis of isorenieratene, a carotenoid with aromatic end groups, revealed a novel type of carotenoid desaturase. Biochim Biophys Acta 1439:57-64 (1999) PMID:10395965
* Frigaard NU et al. Genetic manipulation of carotenoid biosynthesis in the green sulfur bacterium Chlorobium tepidum. J Bacteriol 186:5210-20 (2004) PMID:15292122
